Reaction: Plastoquinol [side 1] = Plastoquinol [side 2]
Mass and charge balanced. Transport between compartments.
Compounds:
- Plastoquinol (MNXM145595; biggM:pqh2)

The same reaction in each source database:
- BiGG: Plastoquinol [cm] = Plastoquinol [cytosol]
- BiGG: Plastoquinol [um] = Plastoquinol [cytosol]

Names: Plastoquinine insertion into the cytoplasmic membrane; Plastoquinine insertion into the thylakoid membrane

Source identifiers: BiGG PQH2tcm, BiGG PQH2tum
MetaNetX MNXR162315
